Organism: Escherichia coli O81 (strain ED1a)

Member: 7-cyano-7-deazaguanine synthase, gene queC (ECED1_0468), UniProt B7MQG0, EC 6.3.4.20
  7-carboxy-7-carbaguanine + NH4(+) + 2 ATP => 7-cyano-7-carbaguanine + 2 AMP + 2 diphosphate + 2 H(+) [RHEA:27982]
  7-carboxy-7-carbaguanine + ATP + H(+) => 7-carboxyadenylyl-7-carbaguanine + diphosphate [RHEA:85175]
  7-carboxyadenylyl-7-carbaguanine + NH4(+) => 7-amido-7-carbaguanine + AMP + 2 H(+) [RHEA:85179]
  7-amido-7-carbaguanine + ATP => 7-iminomethyladenylyl-7-carbaguanine + diphosphate [RHEA:85183]
  7-iminomethyladenylyl-7-carbaguanine => 7-cyano-7-carbaguanine + AMP + H(+) [RHEA:85187]
  Cofactors: Zn(2+)
  Function: Catalyzes the ATP-dependent conversion of 7-carboxy-7-deazaguanine (CDG) to 7-cyano-7-deazaguanine (preQ(0)).
  Evidence for the pathway: by sequence model

Pathway: 7-cyano-7-deazaguanine biosynthesis (purine metabolism) in Escherichia coli O81 (strain ED1a).
